Ortholog: GumC protein
KEGG ortholog K13661
Symbol: gumC

Functional classification
- KEGG Orthology (KO) > Not Included in Pathway or Brite > Unclassified: signaling and cellular processes > Structural proteins

Cross-references
- COG: COG3206

References
- Vorholter FJ et al. The genome of Xanthomonas campestris pv. campestris B100 and its use for the reconstruction of metabolic pathways involved in xanthan biosynthesis. J Biotechnol 134:33-45 (2008) PMID:18304669
